# hexose-6-phosphate:phosphate antiporter (Hexose phosphate transport protein, uhpT, UniProt P0AGC0)

Organism: Escherichia coli K-12

## Function
Involved in transmembrane transport. Transport protein for sugar phosphate uptake.

## Transport
β-D-fructofuranose 6-phosphate: Periplasmic Space => Cytosol; Phosphate: Periplasmic Space <= Cytosol; transporter in Inner Membrane
β-D-Glucose 6-phosphate: Periplasmic Space => Cytosol; Phosphate: Periplasmic Space <= Cytosol; transporter in Inner Membrane